Candidate Homo sapiens genes, from OCR of the figure and alias matching: LYN, EIF4E, MDM2

Caption: Schematic representation of the hypothetical mechanisms involved in fibronectin-induced P2X4R up-regulation in microglia. Extracellular fibronectin binds to α5β1 integrins on microglial cells, which leads to activation of the PI3K–Akt and MEK–ERK signalling cascades through SFKs, presumably Lyn tyrosine kinase. Signalling through the PI3K–Akt pathway induces degradation of p53 via MDM2 in a proteasome-dependent manner. The reduction of the repressive effect of p53 may enhance P2X4R gene expression. Activated MEK–ERK signalling in microglia exposed to fibronectin enhances eIF4E phosphorylation status via activated MNK1, which may play a role in regulating P2X4R expression at translational levels. SFK, Src-family kinase; PI3K, phosphatidylinositol 3-kinase; MDM2, mouse double minute 2; MEK, mitogen-activated protein kinase kinase; ERK, extracellular signal-regulated kinase; MNK1, MAPK-interacting protein kinase-1; eIF4E, eukaryotic translation initiation factor 4E.
Paper: Mechanisms underlying fibronectin-induced up-regulation of P2X4R expression in microglia: distinct roles of PI3K–Akt and MEK–ERK signalling pathways. Makoto Tsuda, et al. J Cell Mol Med. 2009 Sep;13(9b):3251-3259. PMC4516482, F7
Pathway figure: The hypothetical mechanisms involved in fibronectin-induced P2X4R up-regulation in microglia
